Bco1 (MGI:MGI:1926923)
GO-CAM causal activity model. Organism: Mus musculus.

Annotated activities:
- Bco1 has beta-carotene 15,15'-dioxygenase activity [PMID 10799297]
- Bco1 acts causally upstream of or within beta-carotene metabolic process (occurs in intestine) [PMID 25701869]
- Bco1 acts causally upstream of or within retinal metabolic process (occurs in intestine) [PMID 25701869]